TUBB1 (tubulin, beta 1)
Signalling relations curated in SPIKE. Organism: Homo sapiens.

- Member of: Tubulin beta (family); tubulin, beta (family)
- Interacts with: DYNC1I1 (IP) [PMID 16616141]; YWHAZ [PMID 15161933]